Statistical Analysis Reveals Co-Expression Patterns of Many Pairs of Genes in Yeast Are Jointly Regulated by Interacting Loci
Statistical Analysis Reveals Co-Expression Patterns of Many Pairs of Genes in Yeast Are Jointly Regulated by Interacting Loci. Lin Wang, et al. PLoS Genet. 2013 Mar;9(3):e1003414. PMC3610942, Figure 5

The regulatory loci in the modules contain genes involved in the glucose response pathway (red nodes). This indicates how the glucose condition modulates the co-expression pattern between ribosome genes (blue nodes) and glucose signaling or metabolic genes (green nodes).

Candidate Homo sapiens genes, from OCR of the figure and alias matching: GPHA2, HAND1, HRAS, PRKAR1B, PRKACA, ECD, TERF2IP, PRKAR1A, PRKAR2B, PRKACG, PRKAR2A, PRKACB, KRAS, NRAS
